Organism: Homo sapiens
Source: UniProt tissue, tissue

Members (77):
1. AAAS, ADA2, ADAMTS16, ADAMTS18, ADAMTS19, AGR2, ASCL4, ASH2L, ATP5F1A, BIRC3, C21orf58, CARD10, CCL20, CCNI, CCR10, CDH10, CERKL, CHST12, CHST9, COL4A3, COL4A4, CRELD1, CRLF1, DYRK1A, FBN3, FLNC, FMO2, FZD1, FZD4, GALNT14, GALNT3, GZF1, HOMEZ, HSD11B2, HSD17B6, IGF2BP1, IGF2BP3, IGSF1, LAMA4, MAP3K11, MMP28, MRC2, NAPSA, NFU1, NRG1, OSR1, PCYT1B, PLK2, POLR1F, PRPF40B
2. PRSS22, PURG, RAB32, RBMS3, RHOBTB2, RNF43, RTRAF, SGCB, SH2D3A, SLC22A3, SLIT2, SOX17, SPESP1, STK33, SULT1C4, TEKT2, TGOLN2, TNFRSF6B, TRIM21, UGT2A1, VEGFD, WDR19, WNT11, WNT2B, WNT7A, WNT7B, ZNF195

Category: Fetal lung